POU5F1 (POU class 5 homeobox 1)
Homo sapiens, CollecTRI2

Regulator class: DNA-binding transcription factor
Content: signed links from curated resources and from text mining of abstracts (ExTRI2); counts in brackets are statements of an increase or a decrease

Activated targets (203):
- ABCC6: ExTRI2; PMID 24954502
- ABCG2: ExTRI2 (3 up, 0 down); PMID 25644290, 35325071, 19969351, 20683952
- AFP: Pavlidis2021 (0 up, 2 down); PMID 14990861
- AKT1: ExTRI2, SIGNOR, GEREDB, NTNU Curated (6 up, 7 down); PMID 23041284, 20683952, 36033461, 32266094, 25017645, 18701476
- ALDH1A1 (aldehyde dehydrogenase 1 family member A1): ExTRI2; PMID 33163285, 21826175
- ALDOA: ExTRI2; PMID 32188842
- ANG: ExTRI2; PMID 30562051
- ASCL2 (achaete-scute family bHLH transcription factor 2): ExTRI2; PMID 23836438
- ATOX1: ExTRI2; PMID 28711491
- ATXN1: ExTRI2; PMID 21826175
- AURKB: ExTRI2; PMID 28319064
- B2M (beta-2-microglobulin): ExTRI2; PMID 30678718
- BACE1-AS: Pavlidis2021; PMID 28615056
- BGLAP: ExTRI2; PMID 30453092
- BIRC5: ExTRI2, GEREDB, NTNU Curated, Pavlidis2021 (9 up, 1 down); PMID 17932422, 23433354, 23185410, 21123813
- BMP2: ExTRI2 (3 up, 1 down); PMID 36581839, 34003800, 22999862
- CAPN6: ExTRI2; PMID 30185659
- CASP9: ExTRI2; PMID 35229007
- CCND1: ExTRI2, NTNU Curated, Pavlidis2021 (17 up, 0 down); PMID 23433354, 25128069, 27121765, 18710938, 26118774, 27882128, 24946789
- CCNF: ExTRI2, NTNU Curated (3 up, 0 down); PMID 23307555, 28319064
- CD34: ExTRI2 (2 up, 0 down); PMID 27226779, 28717251
- CD44: ExTRI2 (3 up, 1 down); PMID 29846560, 31417271, 24952030, 36804853
- CDCA8: ExTRI2; PMID 28319064
- CDH2: ExTRI2 (5 up, 0 down); PMID 38062041, 25911324, 25420671, 26675296, 22493345
- CEBPA: ExTRI2; PMID 28587331
- CHEK1: ExTRI2; PMID 30112378
- CLEC3B: ExTRI2; PMID 36129988
- CNNM1: ExTRI2; PMID 27251091
- COL5A1: ExTRI2; PMID 37041280
- CRIPTO: TRRUST, SIGNOR, GEREDB, NTNU Curated, DoRothEA_A (6 up, 0 down); PMID 17068183, 20549704, 16846370, 21083502
- CRIPTO3: ExTRI2 (2 up, 0 down); PMID 16846370, 21083502, 17068183, 18425773
- CSF1: ExTRI2 (3 up, 0 down); PMID 32487125
- CTLA4: ExTRI2; PMID 37996567
- CTNNB1: ExTRI2 (4 up, 1 down); PMID 22364277, 17950287, 25483817, 20549546, 23613252, 27639189, 24481453
- CTSE: ExTRI2; PMID 37325625
- CXCR2 (C-X-C motif chemokine receptor 2): ExTRI2; PMID 31808362
- CYP19A1: ExTRI2; PMID 35027651
- DICER1: ExTRI2; PMID 17113034
- DIDO1: ExTRI2; PMID 24347171
- DNMT1: ExTRI2, SIGNOR, Pavlidis2021 (8 up, 2 down); PMID 22795133, 30140294, 31771617, 31012189, 30646941, 23554223, 24223636
- DNMT3A (DNA methyltransferase 3 alpha): ExTRI2; PMID 25437870
- DPPA3: ExTRI2 (2 up, 0 down); PMID 16168501, 19477878, 20034424, 18837968
- DPPA4: ExTRI2, SIGNOR, NTNU Curated (4 up, 0 down); PMID 17068183, 18366076, 16846370, 21761559
- DPPA5: ExTRI2; PMID 16872451
- DUSP4: ExTRI2; PMID 32188842, 23388106
- E2F3: ExTRI2, Pavlidis2021 (4 up, 0 down); PMID 25727014
- EED: ExTRI2, NTNU Curated (5 up, 0 down); PMID 18201968
- EGR1: ExTRI2 (3 up, 0 down); PMID 31399076
- EPAS1 (endothelial PAS domain protein 1): ExTRI2; PMID 28079892
- ESR1: ExTRI2 (2 up, 0 down); PMID 27551335, 32710237
- EWSR1: ExTRI2; PMID 19559696
- FBXO15: ExTRI2, NTNU Curated, Pavlidis2021 (3 up, 0 down); PMID 15557334, 12665572
- FGF4: ExTRI2, TRRUST, TFactS, GEREDB, NTNU Curated, Pavlidis2021 (42 up, 1 down); PMID 10801796, 7590241, 12841847, 18676852, 17564582, 12514105, 8143853, 12488456 and 29 more
- FLT4: ExTRI2; PMID 29069758
- FOS: ExTRI2 (2 up, 0 down); PMID 37034602, 37295945
- FOXD3: ExTRI2 (4 up, 1 down); PMID 27579714, 23613252, 11891324
- FOXH1: ExTRI2; PMID 22161333
- FOXO1: ExTRI2 (2 up, 0 down); PMID 31386786
- FZD5: ExTRI2; PMID 17273778
- GADD45G: ExTRI2; PMID 23388106
- GBA1: ExTRI2; PMID 38203497
- GDF3: ExTRI2 (3 up, 0 down); PMID 16168501, 27803451
- GDF9: ExTRI2; PMID 25047539
- GDNF: ExTRI2; PMID 34068799
- GMNN (geminin DNA replication inhibitor): ExTRI2; PMID 22333576
- GNL3: ExTRI2; PMID 23885716
- HDAC6: ExTRI2; PMID 30444165
- HES1: ExTRI2; PMID 20211102
- HIF1A: ExTRI2; PMID 25348671
- HLF: ExTRI2; PMID 31118247
- HOXB4: ExTRI2; PMID 26202933
- HSP90AA1: ExTRI2 (2 up, 0 down); PMID 33413616, 33588920
- ID1: ExTRI2 (2 up, 0 down); PMID 33442406, 24160469
- ID3: ExTRI2; PMID 24160469
- IDO1: ExTRI2; PMID 36609146
- IGF2-AS: Pavlidis2021; PMID 28615056
- IGF2R: ExTRI2; PMID 25437870
- IL1RN: ExTRI2; PMID 23609451
- IL24: ExTRI2 (3 up, 0 down); PMID 29749438
- ISL1: ExTRI2 (2 up, 0 down); PMID 29412738, 31012189, 20960024
- ITGA6 (integrin subunit alpha 6): ExTRI2, TRRUST (2 up, 0 down); PMID 22311737
- ITGB1: ExTRI2; PMID 28549681
- JADE1 (jade family PHD finger 1): ExTRI2, NTNU Curated (2 up, 0 down); PMID 20505756
- JARID2: ExTRI2; PMID 31555818
- JMJD1C: ExTRI2, GEREDB, NTNU Curated; PMID 17549425
- JUN: ExTRI2 (2 up, 0 down); PMID 27341307
- KANSL2 (KAT8 regulatory NSL complex subunit 2): ExTRI2; PMID 27406830
- KDM3A (lysine demethylase 3A): ExTRI2, NTNU Curated (2 up, 0 down); PMID 17938240
- KDM4C: ExTRI2, NTNU Curated (2 up, 0 down); PMID 17938240
- KDR: ExTRI2; PMID 28467484, 27226779
- KITLG: ExTRI2; PMID 32373219
- KLF2: ExTRI2 (2 up, 0 down); PMID 19951688, 22608532, 24211655
- KLF4: ExTRI2 (9 up, 0 down); PMID 28079892, 19777066, 23613252, 32798382, 24211655, 36490339, 25685732, 24889158 and 2 more
- KLF5: ExTRI2 (3 up, 0 down); PMID 27353340, 22608532
- KRT12: ExTRI2; PMID 26899008
- LEF1: ExTRI2 (4 up, 0 down); PMID 29974668, 28454439, 30411085
- LEFTY1: ExTRI2, TRRUST, SIGNOR, GEREDB, NTNU Curated, Pavlidis2021, DoRothEA_A (11 up, 0 down); PMID 17068183, 16954384, 18238855
- LEFTY2 (left-right determination factor 2): ExTRI2, SIGNOR, NTNU Curated (4 up, 0 down); PMID 17068183
- LGALS3: ExTRI2 (2 up, 0 down); PMID 26447186
- LHX2: ExTRI2; PMID 27067537
- LIN28A: ExTRI2 (5 up, 0 down); PMID 20300647, 31386786, 32798382, 25880909, 22308265
- LMNB1: ExTRI2; PMID 30197300
- MALAT1: ExTRI2, Pavlidis2021 (4 up, 0 down); PMID 28615056
- MAP2: ExTRI2; PMID 24923762
- MAPKAPK2: ExTRI2; PMID 37116859
- MCAM: ExTRI2 (2 up, 0 down); PMID 25322154
- MCL1: ExTRI2; PMID 34685622
- MEIS1: ExTRI2, NTNU Curated (2 up, 0 down); PMID 23451132
- MESP1: ExTRI2, NTNU Curated, Pavlidis2021 (6 up, 0 down); PMID 23417899, 29412738, 32039194, 23584093
- MGARP: ExTRI2 (2 up, 0 down); PMID 24672757
- MIAT: ExTRI2; PMID 32266094
- MIR106B: ExTRI2; PMID 30927330
- MIR125B1: ExTRI2; PMID 23928699
- MIR302A (microRNA 302a): ExTRI2, Pavlidis2021 (6 up, 0 down); PMID 18710938, 22847005
- MIR367: ExTRI2 (3 up, 1 down); PMID 23534850, 24568633, 26363379
- MITF (melanocyte inducing transcription factor): ExTRI2; PMID 29044103
- MMP13: ExTRI2, GEREDB (4 up, 0 down); PMID 18676852, 21938739
- MMP2: ExTRI2, GEREDB, NTNU Curated (7 up, 0 down); PMID 18676852, 24386189, 33372301, 25017645
- MMP9: ExTRI2, GEREDB (2 up, 0 down); PMID 18676852
- MTOR: ExTRI2 (2 up, 0 down); PMID 36033461, 35435493
- MUC2: ExTRI2 (2 up, 0 down); PMID 27096226
- MYC: ExTRI2 (14 up, 0 down); PMID 32409685, 22364277, 37116859, 26230571, 23613252, 32798382, 35435493, 33565603 and 2 more
- MYCN: ExTRI2 (3 up, 0 down); PMID 30053872, 25880909
- MYCNOS: ExTRI2 (2 up, 0 down); PMID 30053872, 25880909
- NANOG (Nanog homeobox): ExTRI2, TRRUST, TFactS, SIGNOR, NTNU Curated, Pavlidis2021, DoRothEA_A (62 up, 9 down); PMID 17068183, 18338330, 15860457, 20505756, 19522013, 18537119, 17272500, 18687992 and 72 more
- NCOR1: ExTRI2; PMID 32351783
- NEAT1: ExTRI2, Pavlidis2021 (4 up, 0 down); PMID 28615056
- NFE2L2: ExTRI2 (2 up, 0 down); PMID 33894310
- NR5A2 (nuclear receptor subfamily 5 group A member 2): ExTRI2; PMID 22608532
- OTX2 (orthodenticle homeobox 2): ExTRI2 (4 up, 0 down); PMID 27019633, 27732856, 24931607, 16352598
- PAX2: ExTRI2; PMID 11807024, 15580630
- PCNA: ExTRI2 (2 up, 0 down); PMID 25017645
- PDGFRA: NTNU Curated, Pavlidis2021; PMID 8662786
- PHC1: ExTRI2, NTNU Curated (3 up, 0 down); PMID 20505756, 16168501
- PLXNA2: ExTRI2; PMID 17515932
- PMAIP1: ExTRI2 (3 up, 0 down); PMID 23302226
- POU5F1: TFactS, NTNU Curated, Pavlidis2021 (6 up, 1 down); PMID 15557334, 20505756, 17324942, 16790525, 15988017
- PPARG: ExTRI2; PMID 28587331
- PPP1R8: ExTRI2, NTNU Curated (3 up, 0 down); PMID 23307555, 28319064
- PRMT7: ExTRI2; PMID 27625395
- PRMT8: ExTRI2; PMID 27012206
- PRODH: ExTRI2; PMID 29963023
- PROM1: ExTRI2 (8 up, 0 down); PMID 21947321, 34342203, 27226779, 33222917, 36804853, 21826175, 26996130
- PTK2: ExTRI2; PMID 21938739
- QSOX1: ExTRI2; PMID 17515932, 23269686
- REXO1: ExTRI2 (2 up, 0 down); PMID 16932739, 19777066, 19764887, 17877610, 17068183, 11401518, 19394308
- SALL1: ExTRI2; PMID 20505821
- SALL3: ExTRI2; PMID 20505821
- SALL4: ExTRI2, Pavlidis2021 (4 up, 0 down); PMID 25851587, 26267829, 37041280, 37298091, 21761559, 27797380
- SEMA6A: ExTRI2, TRRUST; PMID 17671748
- SIRT1 (sirtuin 1): ExTRI2; PMID 24038750
- SIX3: ExTRI2; PMID 27019633
- SLC16A9: ExTRI2; PMID 23388106
- SLC2A1: ExTRI2; PMID 31152430
- SLIT3: ExTRI2; PMID 30814500
- SMAD3: ExTRI2; PMID 20549546
- SMAD4: ExTRI2; PMID 20549546
- SNAI1: ExTRI2 (10 up, 3 down); PMID 23049906, 20621050, 29526821, 36258646, 25911324, 31927554, 21567100, 26675296 and 2 more
- SNAI2: ExTRI2 (8 up, 0 down); PMID 21159654, 29526821, 21567100, 23049906, 23290742, 24954502
- SOD1: ExTRI2; PMID 29933066
- SOX1 (SRY-box transcription factor 1): ExTRI2 (3 up, 0 down); PMID 24923762, 26553868, 25685732
- SOX2: ExTRI2, TRRUST, TFactS, SIGNOR, NTNU Curated, Pavlidis2021, DoRothEA_A (44 up, 1 down); PMID 17068183, 12136102, 20505756, 17324942, 15988017, 22364277, 20933485, 21987575 and 47 more
- SOX4: ExTRI2; PMID 37041280
- SPP1: ExTRI2, TRRUST, TFactS, GEREDB, NTNU Curated (7 up, 0 down); PMID 11891324, 9649510, 31399076, 23388106, 28030801
- SRA1: Pavlidis2021; PMID 28615056
- SRC: ExTRI2; PMID 21938739
- SRPX: ExTRI2; PMID 37041280
- STAT1: ExTRI2 (3 up, 0 down); PMID 34685622
- STAT3: ExTRI2 (2 up, 0 down); PMID 22364277, 25879771, 29901157, 19777066, 21123813
- STC1: ExTRI2; PMID 37298091
- STK40: ExTRI2, Pavlidis2021 (0 up, 2 down); PMID 20080709
- TBX3: ExTRI2 (2 up, 0 down); PMID 22608532, 30609396
- TBX5: ExTRI2; PMID 29412738
- TCL1A: ExTRI2, NTNU Curated (6 up, 0 down); PMID 17183653, 18701476, 22608532, 20683952
- TERT: ExTRI2 (2 up, 0 down); PMID 27297181, 22308265
- TET1: ExTRI2, Pavlidis2021 (3 up, 0 down); PMID 23254757, 33894310, 21295276
- TET2: ExTRI2, NTNU Curated, Pavlidis2021 (4 up, 0 down); PMID 23254757, 21295276
- TGFB1: ExTRI2; PMID 20549546
- TIMP1: ExTRI2; PMID 35022275
- TK1: ExTRI2; PMID 31848930
- TNC: ExTRI2; PMID 25609695
- TNNT2: ExTRI2; PMID 29412738
- TP63: ExTRI2; PMID 24457968
- TRIP13: ExTRI2; PMID 31848930
- TUG1: Pavlidis2021; PMID 28615056
- TWIST1: ExTRI2 (4 up, 0 down); PMID 37041280, 36258646, 23049906, 23290742, 28454439
- UCA1: ExTRI2, Pavlidis2021 (3 up, 0 down); PMID 28615056
- UCHL1: ExTRI2; PMID 25124662
- USP44: ExTRI2, NTNU Curated (2 up, 0 down); PMID 20505756, 28520534, 29668859
- UTF1: ExTRI2, TFactS, GEREDB, NTNU Curated, Pavlidis2021 (4 up, 0 down); PMID 10409735, 15923625, 12615074, 29487166, 16932739, 29097685, 17877610, 18238855 and 3 more
- VEGFA: ExTRI2 (3 up, 0 down); PMID 28079892, 25348671, 30562051
- VEGFC: ExTRI2; PMID 29069758
- VIM (vimentin): ExTRI2 (6 up, 0 down); PMID 38062041, 36258646, 25420671, 21567100, 23290742, 12832377
- WNT1: ExTRI2 (2 up, 0 down); PMID 31159871, 24481453
- WNT10B: ExTRI2; PMID 20549546
- WNT8B: ExTRI2; PMID 17390031
- ZEB1: ExTRI2 (5 up, 0 down); PMID 23049906, 24240684, 30112378, 30283733
- ZEB2 (zinc finger E-box binding homeobox 2): ExTRI2 (3 up, 0 down); PMID 23049906, 20074535
- ZFP42: ExTRI2, TRRUST, SIGNOR, NTNU Curated, Pavlidis2021 (7 up, 3 down); PMID 17068183, 7945330, 9528758, 16714766, 30838422, 20123703
- ZFP57: ExTRI2; PMID 15845352
- ZIC1: ExTRI2; PMID 21952072
- ZIC2: ExTRI2; PMID 37298091
- ZSCAN10: ExTRI2, Pavlidis2021 (2 up, 0 down); PMID 17344211, 26267829

Repressed targets (98):
- TBX18 (T-box transcription factor 18): ExTRI2, TRRUST, SIGNOR, NTNU Curated (0 up, 5 down); PMID 17068183
- DLK1 (delta like non-canonical Notch ligand 1): ExTRI2; PMID 20058200
- GATA6 (GATA binding protein 6): ExTRI2, TRRUST, SIGNOR, NTNU Curated, Pavlidis2021 (2 up, 8 down); PMID 14990861, 17068183, 22795133, 18941526, 37298091
- MIR31 (microRNA 31): ExTRI2; PMID 29380422
- NDUFC1 (NADH:ubiquinone oxidoreductase subunit C1): ExTRI2; PMID 22768158
- HAND1 (heart and neural crest derivatives expressed 1): ExTRI2; PMID 15882982
- TRIM59 (tripartite motif containing 59): ExTRI2; PMID 38062041
- GATA4 (GATA binding protein 4): ExTRI2, SIGNOR (1 up, 3 down); PMID 22795133, 16773658
- GGH (gamma-glutamyl hydrolase): ExTRI2; PMID 9328347
- TNFRSF8 (TNF receptor superfamily member 8): ExTRI2; PMID 16733205
- ACTA1 (actin alpha 1, skeletal muscle): ExTRI2 (0 up, 2 down); PMID 35022275, 22999862
- MIR335 (microRNA 335): ExTRI2 (0 up, 2 down); PMID 24859837
- DKK1 (dickkopf Wnt signaling pathway inhibitor 1): ExTRI2, TRRUST, SIGNOR, NTNU Curated (0 up, 7 down); PMID 17068183, 25127284
- GCM1 (GCM transcription factor 1): ExTRI2; PMID 15342930
- BMP4 (bone morphogenetic protein 4): ExTRI2, TRRUST, SIGNOR, NTNU Curated (0 up, 6 down); PMID 17068183
- CHGA (chromogranin A): ExTRI2 (0 up, 4 down); PMID 22446105
- BANP (BTG3 associated nuclear protein): ExTRI2; PMID 33082288
- WNT3 (Wnt family member 3): ExTRI2, NTNU Curated (0 up, 2 down); PMID 21083502
- HNF1B (HNF1 homeobox B): ExTRI2 (1 up, 1 down); PMID 37214315
- CGB5 (chorionic gonadotropin subunit beta 5): ExTRI2 (0 up, 6 down); PMID 8663260, 9328347
- FOXA2 (forkhead box A2): ExTRI2, SIGNOR, GEREDB, NTNU Curated (1 up, 7 down); PMID 22795133, 11891324, 26411902, 29915126, 37298091
- CGA (glycoprotein hormones, alpha polypeptide): NTNU Curated (0 up, 2 down); PMID 22446105, 9328347
- HDAC4 (histone deacetylase 4): ExTRI2; PMID 20506506
- CDKN2A (cyclin dependent kinase inhibitor 2A): ExTRI2, NTNU Curated (1 up, 2 down); PMID 23554223, 22795133, 22746537
- NEUROG1 (neurogenin 1): ExTRI2; PMID 23637628
- STIM1 (stromal interaction molecule 1): ExTRI2; PMID 21798248
- PAX7 (paired box 7): ExTRI2; PMID 19403798
- SOD2 (superoxide dismutase 2): ExTRI2 (3 up, 1 down); PMID 26642061, 23917144
- CDH1 (cadherin 1): ExTRI2, NTNU Curated (5 up, 7 down); PMID 21798248, 25068817, 38062041, 29915126, 36258646, 28065642, 23290742, 21567100 and 3 more
- COX8A (cytochrome c oxidase subunit 8A): ExTRI2; PMID 22768158
- RIF1 (replication timing regulatory factor 1): ExTRI2 (1 up, 1 down); PMID 25569105, 21761559
- CD274 (CD274 molecule): ExTRI2 (1 up, 1 down); PMID 30283733, 33574085
- XIST (X inactive specific transcript): ExTRI2 (0 up, 4 down); PMID 21982142, 20727175, 21085182
- EZH2 (enhancer of zeste 2 polycomb repressive complex 2 subunit): ExTRI2; PMID 25501223
- KDM1A (lysine demethylase 1A): ExTRI2; PMID 32023463
- SOX9 (SRY-box transcription factor 9): ExTRI2 (1 up, 1 down); PMID 35435493
- ID2 (inhibitor of DNA binding 2): ExTRI2, TRRUST, SIGNOR, NTNU Curated, DoRothEA_A (0 up, 6 down); PMID 17068183
- DPP3 (dipeptidyl peptidase 3): ExTRI2; PMID 15685634
- ADORA2A (adenosine A2a receptor): ExTRI2; PMID 33574085
- CGB3 (chorionic gonadotropin subunit beta 3): GEREDB, NTNU Curated (0 up, 3 down); PMID 8663260, 9328347
- MYOD1 (myogenic differentiation 1): ExTRI2, NTNU Curated, Pavlidis2021 (0 up, 5 down); PMID 22153073, 21425413
- CDKN1A (cyclin dependent kinase inhibitor 1A): ExTRI2, TRRUST, SIGNOR, NTNU Curated, Pavlidis2021 (1 up, 17 down); PMID 19968627, 22480685, 30646941, 22795133
- MTF2 (metal response element binding transcription factor 2): ExTRI2; PMID 18831784
- AXIN2 (axin 2): ExTRI2; PMID 37942811
- HMOX1 (heme oxygenase 1): ExTRI2 (0 up, 3 down); PMID 34056710
- SAP18 (Sin3A associated protein 18): ExTRI2; PMID 15685634
- CDK4 (cyclin dependent kinase 4): ExTRI2; PMID 35883229
- ALPP (alkaline phosphatase, placental): ExTRI2 (1 up, 1 down); PMID 22999862, 25322154
- CTBP2 (C-terminal binding protein 2): ExTRI2; PMID 18831784
- THY1 (Thy-1 cell surface antigen): ExTRI2, TRRUST, SIGNOR, NTNU Curated (5 up, 2 down); PMID 17068183, 22619682
- CXCL13 (C-X-C motif chemokine ligand 13): ExTRI2 (1 up, 1 down); PMID 29526821
- HBG1 (hemoglobin subunit gamma 1): ExTRI2; PMID 37895276
- RPS14 (ribosomal protein S14): ExTRI2; PMID 15685634
- TBX1 (T-box transcription factor 1): ExTRI2; PMID 17068183
- AHR (aryl hydrocarbon receptor): ExTRI2, NTNU Curated (0 up, 2 down); PMID 24316986
- NES (nestin): GEREDB; PMID 20613634
- NR2F2 (nuclear receptor subfamily 2 group F member 2): ExTRI2 (0 up, 2 down); PMID 21151097, 23136034
- TBXT (T-box transcription factor T): TRRUST; PMID 17068183
- NR0B1 (nuclear receptor subfamily 0 group B member 1): ExTRI2, GEREDB, NTNU Curated, Pavlidis2021 (4 up, 1 down); PMID 18471437, 23508100
- SOX17 (SRY-box transcription factor 17): ExTRI2, IntAct, SIGNOR, NTNU Curated (3 up, 5 down); PMID 19736317, 22795133, 35883229, 25851587, 26411902, 33609360
- HLX (H2.0 like homeobox): ExTRI2, TRRUST, SIGNOR, NTNU Curated (0 up, 5 down); PMID 17068183
- COL2A1 (collagen type II alpha 1 chain): ExTRI2 (1 up, 1 down); PMID 35435493
- BRCA1 (BRCA1 DNA repair associated): ExTRI2, NTNU Curated (0 up, 2 down); PMID 12841847
- CDK1 (cyclin dependent kinase 1): ExTRI2 (0 up, 2 down); PMID 19777066, 30033083
- CD9 (CD9 molecule): ExTRI2; PMID 18764734
- RND1 (Rho family GTPase 1): ExTRI2 (0 up, 3 down); PMID 25068817
- EPCAM (epithelial cell adhesion molecule): ExTRI2; PMID 28393933, 24572141
- TP53 (tumor protein p53): ExTRI2 (3 up, 7 down); PMID 35875100, 24709078, 24457968, 21706347, 23302226, 24038750
- PTEN (phosphatase and tensin homolog): ExTRI2; PMID 25609695
- UQCRB (ubiquinol-cytochrome c reductase binding protein): ExTRI2; PMID 22768158
- MIR145 (microRNA 145): ExTRI2, NTNU Curated (1 up, 2 down); PMID 19409607, 22486352
- DDB1 (damage specific DNA binding protein 1): ExTRI2; PMID 15685634
- ORAI1 (ORAI calcium release-activated calcium modulator 1): ExTRI2; PMID 21798248
- ATP6AP2 (ATPase H+ transporting accessory protein 2): ExTRI2 (1 up, 1 down); PMID 31321175, 15685634
- ACTG2 (actin gamma 2, smooth muscle): NTNU Curated; PMID 21798248
- PAX6 (paired box 6): ExTRI2, SIGNOR (1 up, 5 down); PMID 22795133, 23637628, 25019378, 31051141, 25685732
- TCF3 (transcription factor 3): ExTRI2; PMID 20549546
- TDO2 (tryptophan 2,3-dioxygenase): ExTRI2; PMID 33574085
- CCNA2 (cyclin A2): ExTRI2 (1 up, 1 down); PMID 34864392, 19394308, 12832377
- FOXA1 (forkhead box A1): ExTRI2, GEREDB, NTNU Curated (0 up, 3 down); PMID 11891324
- UPF1 (UPF1 RNA helicase and ATPase): ExTRI2; PMID 15685634
- GFAP (glial fibrillary acidic protein): ExTRI2; PMID 18985733
- RUNX2 (RUNX family transcription factor 2): ExTRI2; PMID 22999862
- ACAN (aggrecan): ExTRI2 (1 up, 1 down); PMID 35435493
- EOMES (eomesodermin): ExTRI2, TRRUST, SIGNOR, NTNU Curated (0 up, 8 down); PMID 17068183, 37942811, 32039194
- FGF8 (fibroblast growth factor 8): ExTRI2, NTNU Curated (1 up, 2 down); PMID 21621531, 21083502, 15580630
- CDX2 (caudal type homeobox 2): ExTRI2, TRRUST, SIGNOR, GEREDB, NTNU Curated, Pavlidis2021, DoRothEA_A (5 up, 17 down); PMID 17068183, 14990861, 23743205, 27096226, 19811652, 28953884, 23108051, 25437870 and 1 more
- PARP1 (poly(ADP-ribose) polymerase 1): ExTRI2; PMID 21602143
- SP5 (Sp5 transcription factor): ExTRI2, NTNU Curated; PMID 21083502
- CD70 (CD70 molecule): ExTRI2; PMID 33574085
- TOR1AIP2 (torsin 1A interacting protein 2): ExTRI2, NTNU Curated (1 up, 1 down); PMID 22871540
- DLX5 (distal-less homeobox 5): ExTRI2, TRRUST, SIGNOR, NTNU Curated (0 up, 5 down); PMID 17068183
- MSX1 (msh homeobox 1): ExTRI2; PMID 30863449, 16773658
- SLC22A3 (solute carrier family 22 member 3): GEREDB; PMID 17988657
- TYR (tyrosinase): NTNU Curated; PMID 7478537
- COL10A1 (collagen type X alpha 1 chain): ExTRI2 (1 up, 1 down); PMID 35435493
- COL1A1 (collagen type I alpha 1 chain): ExTRI2; PMID 35022275
- ETS2 (ETS proto-oncogene 2, transcription factor): ExTRI2; PMID 11689681

Targets with no sign in the literature, given a positive sign by the database's default rules (91):
- ABCB1 (ATP binding cassette subfamily B member 1): ExTRI2; PMID 19969351
- ABCC1 (ATP binding cassette subfamily C member 1 (ABCC1 blood group)): ExTRI2; PMID 19969351
- ABL1 (ABL proto-oncogene 1, non-receptor tyrosine kinase): TFactS
- ACTA2 (actin alpha 2, smooth muscle): ExTRI2; PMID 37942066
- AHCY (adenosylhomocysteinase): ExTRI2; PMID 38035769
- AMBP (alpha-1-microglobulin/bikunin precursor): ExTRI2; PMID 31848930
- ANGPT1 (angiopoietin 1): ExTRI2; PMID 28079892
- APRT (adenine phosphoribosyltransferase): ExTRI2; PMID 23115243
- BAK1 (BCL2 antagonist/killer 1): ExTRI2; PMID 23928699
- BCL2 (BCL2 apoptosis regulator): ExTRI2; PMID 28079892
- CBX3 (chromobox 3): ExTRI2; PMID 32978904
- CCHCR1 (coiled-coil alpha-helical rod protein 1): ExTRI2; PMID 32978904
- CCND2 (cyclin D2): ExTRI2; PMID 32039194
- CCND3 (cyclin D3): ExTRI2; PMID 32039194
- CDYL (chromodomain Y like): ExTRI2; PMID 30863449
- CEP72 (centrosomal protein 72): ExTRI2; PMID 31848930
- CHI3L1 (chitinase 3 like 1): ExTRI2; PMID 22140133
- CHRM2 (cholinergic receptor muscarinic 2): ExTRI2; PMID 31848930
- CNTF (ciliary neurotrophic factor): NTNU Curated; PMID 16684879
- CTTN (cortactin): ExTRI2; PMID 31848930
- CXCR4 (C-X-C motif chemokine receptor 4): NTNU Curated; PMID 20043076
- DDC (dopa decarboxylase): TRRUST, TFactS; PMID 9602135
- EPHA7 (EPH receptor A7): ExTRI2; PMID 26441306
- EPHB1 (EPH receptor B1): ExTRI2; PMID 19777066
- ESRG (embryonic stem cell related): ExTRI2, NTNU Curated; PMID 17803967, 36778110
- FGF2 (fibroblast growth factor 2): ExTRI2; PMID 28079892
- FLAD1 (flavin adenine dinucleotide synthetase 1): ExTRI2; PMID 31848930
- FOXD1 (forkhead box D1): ExTRI2; PMID 19777066
- FOXJ2 (forkhead box J2): ExTRI2; PMID 19477878, 20034424
- FTH1 (ferritin heavy chain 1): ExTRI2; PMID 31848930
- GADD45A (growth arrest and DNA damage inducible alpha): TRRUST, TFactS; PMID 11704867
- GAS2L1 (growth arrest specific 2 like 1): ExTRI2; PMID 16846370
- GAS5 (growth arrest specific 5): ExTRI2; PMID 27811843
- GATD3 (glutamine amidotransferase class 1 domain containing 3): ExTRI2; PMID 30927330
- GJA1 (gap junction protein alpha 1): ExTRI2, NTNU Curated; PMID 16846370
- GLI3 (GLI family zinc finger 3): ExTRI2; PMID 22364277
- GRB7 (growth factor receptor bound protein 7): ExTRI2; PMID 36781845
- H19 (H19 imprinted maternally expressed transcript): ExTRI2; PMID 32622804, 24916376
- HES3 (hes family bHLH transcription factor 3): ExTRI2, NTNU Curated; PMID 17611704
- HES6 (hes family bHLH transcription factor 6): NTNU Curated; PMID 17611704
- HESX1 (HESX homeobox 1): ExTRI2; PMID 35728281
- HK2 (hexokinase 2): ExTRI2; PMID 26059508
- HMGB1 (high mobility group box 1): TFactS
- HMGB2 (high mobility group box 2): TFactS
- HNF1A (HNF1 homeobox A): ExTRI2; PMID 33990627
- HSPD1 (heat shock protein family D (Hsp60) member 1): ExTRI2, NTNU Curated; PMID 21995449
- IGF2 (insulin like growth factor 2): ExTRI2; PMID 24324735, 23115243, 24916376
- IGKV5-2 (immunoglobulin kappa variable 5-2): ExTRI2; PMID 28034832
- IRF5 (interferon regulatory factor 5): ExTRI2; PMID 33780016
- KDM2B (lysine demethylase 2B): ExTRI2; PMID 28111200, 23502314
- KIT (KIT proto-oncogene, receptor tyrosine kinase): ExTRI2, TFactS; PMID 7539532, 19764887, 19274762
- L1TD1 (LINE1 type transposase domain containing 1): ExTRI2, TRRUST; PMID 22162396, 26159230
- LIN28B (lin-28 RNA binding posttranscriptional regulator B): ExTRI2; PMID 32678275, 31604067
- LINC-ROR (long independently transcribed non-coding RNA, regulator of reprogramming): ExTRI2; PMID 27855392, 34669056
- LLGL2 (LLGL scribble cell polarity complex component 2): ExTRI2; PMID 36781845
- MBD6 (methyl-CpG binding domain protein 6): ExTRI2; PMID 23052207
- ME1 (malic enzyme 1): ExTRI2; PMID 27579714
- ME2 (malic enzyme 2): ExTRI2; PMID 27579714
- ME3 (malic enzyme 3): ExTRI2; PMID 27579714
- MIR1246 (microRNA 1246): ExTRI2; PMID 27639189
- MIRLET7D (microRNA let-7d): ExTRI2; PMID 34298978
- MTA2 (metastasis associated 1 family member 2): ExTRI2; PMID 19129941
- NFYC (nuclear transcription factor Y subunit gamma): ExTRI2; PMID 32978904
- NODAL (nodal growth differentiation factor): ExTRI2; PMID 20300647
- PHLDA3 (pleckstrin homology like domain family A member 3): ExTRI2; PMID 28588267
- PKM (pyruvate kinase M1/2): ExTRI2; PMID 26059508
- PMP22 (peripheral myelin protein 22): ExTRI2; PMID 16846370
- POLR3G (RNA polymerase III subunit G): ExTRI2; PMID 21898682
- POU5F1B (POU class 5 homeobox 1B): ExTRI2; PMID 1408763
- PSAT1 (phosphoserine aminotransferase 1): ExTRI2; PMID 27476977
- PSMC3IP (PSMC3 interacting protein): ExTRI2; PMID 34079088
- RAP1A (RAP1A, member of RAS oncogene family): ExTRI2; PMID 35998584
- RARG (retinoic acid receptor gamma): ExTRI2; PMID 30863449
- RLIM (ring finger protein, LIM domain interacting): ExTRI2, NTNU Curated; PMID 21544581
- RORA (RAR related orphan receptor A): ExTRI2; PMID 35027651
- SETD7 (SET domain containing 7, histone lysine methyltransferase): ExTRI2; PMID 27439711
- SGPP1 (sphingosine-1-phosphate phosphatase 1): TFactS
- SLC2A3 (solute carrier family 2 member 3): NTNU Curated; PMID 9140067
- SOHLH2 (spermatogenesis and oogenesis specific basic helix-loop-helix 2): ExTRI2; PMID 23350932
- SYP (synaptophysin): ExTRI2; PMID 22189682
- TAGLN (transgelin): ExTRI2; PMID 37942066
- TEAD4 (TEA domain transcription factor 4): ExTRI2; PMID 27210587
- TERF1 (telomeric repeat binding factor 1): ExTRI2, NTNU Curated; PMID 23735977
- TFEB (transcription factor EB): ExTRI2; PMID 33795648
- TLE2 (TLE family member 2, transcriptional corepressor): ExTRI2; PMID 30863449
- TRAF4 (TNF receptor associated factor 4): ExTRI2; PMID 32188842
- TRPC5 (transient receptor potential cation channel subfamily C member 5): ExTRI2; PMID 34821086
- TSIX (TSIX transcript, XIST antisense RNA): ExTRI2; PMID 20727175
- WNT3A (Wnt family member 3A): ExTRI2; PMID 25483817
- ZIC3 (Zic family zinc finger 3): ExTRI2, GEREDB; PMID 17267691
- ZNF510 (zinc finger protein 510): ExTRI2; PMID 23954693
